5-methyl-phenazine-1-carboxylate (cpd23619) in ModelSEED biochemistry

formula C14H10N2O2, charge 0, mass 238.0; SMILES C[n+]1c2ccccc2nc2c(C(=O)[O-])cccc21; InChIKey WBQUROCKWAJPFB-UHFFFAOYSA-N

Synonyms: 5-methyl-phenazine-1-carboxylic acid; 5-methylphenazin-5-ium-1-carboxylate; 5-methylphenazine-1-carboxylate; 5-methylphenazine-1-carboxylic acid

MetaCyc CPD-12869; ChEBI 62221

Formed in:
- S-Adenosyl-L-methionine + phenazine-1-carboxylic acid <=> S-Adenosyl-homocysteine + 5-methyl-phenazine-1-carboxylate (rxn22219, EC 2.1.1.-, 2.1.1.327)
Consumed in:
- NADH + O2 + H+ + 5-methyl-phenazine-1-carboxylate => H2O + NAD + CO2 + Pyocyanine (rxn22220, EC 1.14.13.-)